Pathway figure: Cross-talk between ferroptosis and inflammation
Paper: Ferroptosis: a cell death connecting oxidative stress, inflammation and cardiovascular diseases. Yi Yu, et al. Cell Death Discov. 2021;7:193. PMC8313570, F2
Possible Homo sapiens genes, matched automatically to the figure's text: GPX4, AGER, MOK, TBXAS1, AP1S2, NFKB1, RELA, RELB, REL, NFKB2, CPOX, EBP, TBX22

Caption: ROS-induced oxidative stress exacerbates the production of lipid peroxidation (LPO). LPO-induced ferroptotic cell death results in the release of damage-associated molecular patterns (DAMPs) from dying cells, which may promote sterile inflammation through the receptor for advanced glycation end products (RAGE) to activate NF-κB. On the other hand, lipid peroxidation induced the increase in modified LDL partially contributes to inflammation activation via macrophage polarization. GPX4, the core regulator of ferroptosis, its activation suppressed ferroptosis and inflammatory responses via inhibiting arachidonic acid (AA) oxidation and NF-κB pathway activation. Moreover, GPX4 can up-regulate the expression of 12-lipoxygenase and cyclooxygenase 1 (COX1) that trigger inflammatory responses. AA, an unsaturated fatty acid and released from the cell membrane in response to various cytokines, peptides, and growth factors, that can be metabolized by cyclooxygenases (COXs), lipoxygenase (LOX), and cytochrome P450 (CYP450) monooxygenases to synthesize bioactive proinflammatory mediators such as prostaglandins (PGs), leukotrienes (LTs), lipoxins (LXs), hydroxyeicosatetraenoic acids (HETE) and hydroperoxyeicosatetraenoic acids (HPETE) that promote inflammatory responses. Finally, another vital regulator of ferroptosis, iron also participates the regulation of immune system via modulating M1 macrophage polarization.
